A glycan

[Properties]
Composition: (GlcN)1 (Ino(acyl)-P)1 (Man)4 (EtN)1 (P)1

[Reactions]
Phosphatidylethanolamine + G00140 <=> 1,2-Diacyl-sn-glycerol + G00141 (R05923, EC 2.7.-.-)
Dolichyl phosphate D-mannose + G00149 <=> Dolichyl phosphate + G00140 (R07129, EC 2.4.1.-)

[Pathways]
Glycosylphosphatidylinositol (GPI)-anchor biosynthesis (map00563)
Metabolic pathways (map01100)

Name of this glycan: (GlcN)1 (Ino(acyl)-P)1 (Man)4 (EtN)1 (P)1
KEGG glycan G00140

[Cross-references]
GlyTouCan: G89364XK
JCGGDB: JCGG-STR007918
